Alvameline maleate (USAN)
KEGG drug D02876

## Properties
  Formula: C9H15N5. C4H4O4
  Exact mass: 309.1437
  Mol weight: 309.32

## Efficacy
  Dementia therapeutic agent, Muscarinic acetylcholine receptor agonist/antagonist

## Targets
  CHRM1
  CHRM2
  CHRM3

## Pathways of the targets
  Neuroactive ligand-receptor interaction (hsa04080)
  Cholinergic synapse (hsa04725)

## Interactions
  Drug interaction

## Class
  Neuropsychiatric agent
  DG01491  Muscarinic cholinergic receptor antagonist
  DG01490  Muscarinic cholinergic receptor agonist

## Classification
  Drug groups > Neuropsychiatric agent > DG01491  Muscarinic cholinergic receptor antagonist
  Drug groups > Neuropsychiatric agent > DG01490  Muscarinic cholinergic receptor agonist
  Target-based classification of drugs > G Protein-coupled receptors > Rhodopsin family > Acetylcholine (muscarinic) > CHRM1
  Target-based classification of drugs > G Protein-coupled receptors > Rhodopsin family > Acetylcholine (muscarinic) > CHRM2
  Target-based classification of drugs > G Protein-coupled receptors > Rhodopsin family > Acetylcholine (muscarinic) > CHRM3

## Cross-references
  CAS: 219581-36-9
  PubChem: 17397033
  LigandBox: D02876
